Regulon: GlcR regulon
Organism: Bifidobacterium adolescentis ATCC 15703
Source: RegPrecise 3
Regulator type: Transcription factor
Size: 2 genes in 1 operons
Method: comparative genomics reconstruction; positions are relative to the first gene's start codon
Biological process: Glucose utilization
Regulator family: BglG
Regulator locus tag: BAD_0367
Regulog: GlcR - Bifidobacteriaceae

Regulated operons:
- ptsG-glcR. Site: AGGGTTGCAAGTC-(10)-GACGCAAGACCTG at -136 (score 9.1). Genes: ptsG (BAD_0366): PTS system, glucose-specific IIABC component; glcR (BAD_0367): Glucose utilization antiterminator, BglG family.
